Rspo1 (MGI:MGI:2183426)
GO-CAM causal activity model. Organism: Mus musculus.

Annotated activities:
- Rspo1 has heparin binding [PMID 16543246]
- Rspo1 acts causally upstream of or within male meiotic nuclear division [PMID 21991325]
- Rspo1 acts causally upstream of or within positive regulation of non-canonical Wnt signaling pathway [PMID 21991325]
- Rspo1 acts causally upstream of or within regulation of gene expression (input Stra8) [PMID 21991325]
- Rspo1 acts causally upstream of or within regulation of male germ cell proliferation [PMID 21991325]
- Rspo1 has signaling receptor binding [PMID 16543246]
Other statements:
- Rspo1 (located in extracellular region) [PMID 16543246]
- Rspo1 (located in nucleus) [PMID 14732490]